Pathway figure: Signaling Pathways Regulating BAK/BAX-Dependent Apoptosis and Necroptosis, and Targeted Pharmacological Strategies
Paper: BAK and BAX: Therapeutic Targets for Acute Myocardial Infarction and Myocardial Ischemia-Reperfusion Injury. Zejun Xu, et al. Biology (Basel). 2026 Jan;15(1). PMC12784964, F6
Candidate Homo sapiens genes, from OCR of the figure and alias matching: BCL2, PTEN, MCL1, BAD, BAX
Candidate Mus musculus genes, from OCR of the figure and alias matching: Bcl2, Pten, Mcl1, Bad, Bax

Caption: Signaling Pathways Regulating BAK/BAX-Dependent Apoptosis and Necroptosis, and Targeted Pharmacological Strategies. This schematic illustrates key upstream signaling pathways—including JNK, MEK/ERK, and PI3K/AKT—that converge on the BCL2 protein family to regulate mitochondrial outer membrane permeabilization (MOMP) and cell death. Pro-apoptotic BH3-only proteins (e.g., BIM, PUMA, BAD) and anti-apoptotic members (e.g., BCL2, MCL1, BCLXL) interact dynamically to control the activation of the effector proteins BAK and BAX. Their activation leads to apoptosis or, under certain conditions, necroptosis. Small-molecule screening strategies—such as BH3–groove binders, α9 helix mobilization blockers, and lipid–BAK interface disruptors—offer potential to modulate these interactions. Tool compounds targeting these nodes are primarily studied in Cardiovascular disease, neurological and cancer models
